Biotransformation rule bt0198: 2-Ketoalkyl-CoM + CO2 -> 3-Ketocarboxylate + CoM (EAWAG-BBD)

Aerobic Likelihood: Neutral
EAWAG-BBD Reaction(s):
- 2-Oxopropyl-CoM (CC(=O)CSCCS([O-])(=O)=O) + NADH + CO2 => Acetoacetate (CC(=O)CC([O-])=O) + NADP+ + CoM; catalysed by 2-oxopropyl-CoM reductase (EC 1.8.1.5); reference: Allen JR, Clark DD, Krum JG, Ensign SA. Proc Natl Acad Sci U S A (1999) 96(15): 8432-7.
Comments:
CoM = 2-mercaptoethanesulfonate.
Enzymes whose known reactions match this rule in silico (enviLink): 2-oxopropyl-CoM reductase (EC 1.8.1.5).